Ortholog: Kyanoviridae DNA helicase
KEGG ortholog K26890

[Functional classification]
KEGG Orthology (KO) > Not Included in Pathway or Brite > Unclassified: genetic information processing > Viral proteins
